Protein: ERO1A (endoplasmic reticulum oxidoreductase 1 alpha)
Species: Homo sapiens
Database: PhosphoSitePlus regulatory sites
Protein type: EC 1.8.4.-; Oxidoreductase; Secreted; Secreted, signal peptide
UniProt: Q96HE7

Modified sites with a known effect (1):
- S145 phosphorylation: GAVDESLsEETQKAV | domain ERO1 | function: intracellular localization; protein conformation; enzymatic activity, induced | note: regulates ER redox, promotes oxidative folding of proteins | PMID 29858230
